Automatic matches of the figure's words to Homo sapiens gene names (unchecked): CTNNB1, MTOR, AKT1

Caption: Cancer-relevant pathway map. This figure depicts the names of the most cancer-relevant pathways on My Cancer Genome and their sites of action within the tumor cell. For example, the G-protein signaling pathway commences at the cell membrane and then transduces downstream signals within the tumor cell. Individual pathway figures for each cell signaling pathway can be found on the My Cancer Genome website at http://www.MyCancerGenome.org/content/pathways. Reprinted, with permission, from My Cancer Genome. Copyright 2016 Vanderbilt University.
Paper: The Path(way) Less Traveled: A Pathway-Oriented Approach to Providing Information about Precision Cancer Medicine on My Cancer Genome. Alexandria D. Taylor, et al. Transl Oncol. 2016 Apr;9(2):163-165. PMC4833964, Figure 1
Pathway figure: Cancer-relevant pathway map
